Relations of Homo sapiens MAP1LC3C in PhosphoSitePlus, through Pathway Commons

MAP1LC3C has its phosphorylation controlled by TBK1 [PMID 31709703].